RHEA:87287: tetrathionate + H2O = disulfanidesulfonate + sulfate + H(+)

Left side:
- tetrathionate [tetrathionate(2−)]: CHEBI:15226; formula O6S4, charge -2; SMILES O=S(=O)([O-])SSS(=O)(=O)[O-]
- H2O [water]: CHEBI:15377; formula H2O, charge 0; SMILES O
Right side:
- disulfanidesulfonate: CHEBI:747618; formula HO3S3, charge -1
- sulfate: CHEBI:16189; formula O4S, charge -2; SMILES O=S(=O)([O-])[O-]
- H(+) [hydron]: CHEBI:15378; formula H, charge 1; SMILES [H+]
Status: approved, chemically balanced.
Cross-references: MetaCyc RXN-25183
Comment: RHEA:87287 part of RHEA:13541

Literature: PMID:14717695, PMID:21747790, PMID:17904676
